Organism: Toxoplasma gondii

Sub-pathway: XMP from IMP
Step 1 of 1: Inosine-5'-monophosphate dehydrogenase, UniProt Q4VRV8, EC 1.1.1.205
  IMP + NAD(+) + H2O = XMP + NADH + H(+) [RHEA:11708]
  Cofactors: K(+)
  Regulation: Mycophenolic acid (MPA) is a non-competitive inhibitor that prevents formation of the closed enzyme conformation by binding to the same site as the amobile flap. In contrast, mizoribine monophosphate (MZP) is a competitive inhibitor that induces the closed conformation. MPA is a potent inhibitor of mammalian IMPDHs but a poor inhibitor of the bacterial enzymes. MZP is a more potent inhibitor of bacterial IMPDH. Potently inhibited by MPA and adenine dinucleotide analogs such as thiazole-4-carboxamide adenine dinucleotide (TAD).
  Location: Cytoplasm
  Function: Catalyzes the conversion of inosine 5'-phosphate (IMP) to xanthosine 5'-phosphate (XMP), the first committed and rate-limiting step in the de novo synthesis of guanine nucleotides, and therefore plays an important role in the regulation of cell growth.
  Evidence for the pathway: by sequence model

Pathway: XMP biosynthesis via de novo pathway (purine metabolism) in Toxoplasma gondii.
